TPI1P2 (Homo sapiens): relations recorded in Comparative Toxicogenomics Database

TPI1P2 is affected by 4,4'-sulfonyldiphenol [PMID 27685785]; Arsenic Trioxide [PMID 20458559]; acrylamide [PMID 32763439]; aristolochic acid A [PMID 33212167]; sunitinib [PMID 31533062].